Ortholog: xanthine permease XanQ
KEGG ortholog K16346
Symbol: xanQ

Functional classification
* KEGG Orthology (KO) > Brite Hierarchies > Protein families: signaling and cellular processes > Transporters
* Transporters > Other transporters > Electrochemical potential-driven transporters

Genes in model organisms
* Escherichia coli K-12 MG1655: xanQ

Cross-references
* COG: COG2233
* GO: 0042907
* TC: 2.A.40.4.3

References
* Karatza P and Frillingos S. Cloning and functional characterization of two bacterial members of the NAT/NCS2 family in Escherichia coli. Mol Membr Biol 22:251-61 (2005) PMID:16096267
